Curated chemical-gene interactions, Comparative Toxicogenomics Database
Organism: Rattus norvegicus

Effects on cell and tissue processes:
- [esculentoside A affects tyrosine metabolic process] which results in increased abundance of the compound, in Plasma (PMID 33788351)

Compound: phloretic acid (MeSH C008869)
